ATG5 (ATG5 autophagy related 5 homolog (S. cerevisiae))
Signalling relations curated in SPIKE. Organism: Homo sapiens.

- Member of: Atg5/12 (complex)
- Upstream: ATG10 activates (+) ATG5 by physical interaction. Atg10 act as a E2 in ubiquitin-like mechanism for conjugating Atg5 to Atg12 [Shintani 1999, PMID 10508157]
- Upstream: ATG12 activates (+) ATG5 [Mizushima 1998, PMID 9852036] [Ohsumi 2001, PMID 11265251] [Mizushima 1998, PMID 9759731]
- Upstream: FADD activates (+) ATG5 by physical interaction [Pyo 2005, PMID 15778222]
- Upstream: ATG7 activates (+) ATG5 by ubiquitination [Ohsumi 2001, PMID 11265251]
- Upstream: Calpains activates (+) ATG5 by proteolytic processing. Inhibits autophagy, but promotes apoptosis. [Yousefi 2006, PMID 16998475]
- Upstream: Calpains inhibits (-) ATG5 by proteolytic processing. Inhibits autophagy, but promotes apoptosis. [Yousefi 2006, PMID 16998475]
- Upstream: CAPN1 activates (+) ATG5 by proteolytic processing. Inhibits autophage, but promotes apoptosis. [Yousefi 2006, PMID 16998475]
- Upstream: CAPN1 inhibits (-) ATG5 by proteolytic processing. Inhibits autophage, but promotes apoptosis [Yousefi 2006, PMID 16998475]
- Upstream: CAPN2 activates (+) ATG5 by proteolytic processing. Inhibits autophage, but promotes apoptosis [Yousefi 2006, PMID 16998475]
- Upstream: CAPN2 inhibits (-) ATG5 by proteolytic processing. Inhibits autophage, but promotes apoptosis. [Yousefi 2006, PMID 16998475]
- Downstream: ATG5 activates (+) ATG16L1 by physical interaction. Atg5-Atg12 complex binding to Atg16 is mediated by Atg5 [Mizushima 1999, PMID 10406794] [Mizushima 2003, PMID 12665549]
- Interacts with: EEF1B2 (Y2H) [PMID 17145710, 17353931]; TAGLN2 (Y2H) [PMID 17145710, 17353931]; ECHS1 (Y2H) [PMID 17145710]; RAB7A (Y2H) [PMID 17145710]; STOML2 (Y2H) [PMID 17145710]; SNX3 (Y2H) [PMID 17145710]; PSMA1 (Y2H) [PMID 17145710, 17353931]; PSMA2 (Y2H) [PMID 17145710]; PSMA3 (Y2H) [PMID 17145710, 17353931]; PSMC1 (Y2H) [PMID 17145710]; PSMA7 (Y2H) [PMID 17145710, 17353931]; UCHL1 (Y2H) [PMID 17145710]; NUDC (Y2H) [PMID 17145710]; PGRMC1 (Y2H) [PMID 17145710, 17353931]; HPRT1 (Y2H) [PMID 17145710, 17353931]; HSPE1 (Y2H) [PMID 17145710]; REXO2 (Y2H) [PMID 17145710]; RRM1 (Y2H) [PMID 17145710, 17353931]; RPS16 (Y2H) [PMID 17145710]; RBBP4 (Y2H) [PMID 17145710, 17353931]; IMPDH2 (IP) [PMID 17353931]; MAP1LC3C [PMID 20562859]; RCC2 (Y2H) [PMID 17145710, 17353931]; LRRC59 (Y2H) [PMID 17145710, 17353931]; CMPK1 (Y2H) [PMID 17145710, 17353931]
- Interacts with: SYTL2 (IP) [PMID 17353931]; PDIA2 (IP) [PMID 17353931]; CDKN2A (Y2H) [PMID 17145710, 17353931]; CAPZA1 (Y2H) [PMID 17145710]; ACAT2 (Y2H) [PMID 17145710]; ATP6V1E1 (Y2H) [PMID 17145710]; GXYLT1 (Y2H) [PMID 17145710, 17353931]; ATP5F1D (Y2H) [PMID 17145710]; SRP14 (Y2H) [PMID 17145710]; OPTN (IP) [PMID 17353931]; TKT (IP) [PMID 20562859]; PSME3 (Y2H) [PMID 17145710]; MIF (Y2H) [PMID 17145710, 17353931]; ATP5MF (Y2H) [PMID 17145710, 17353931]; FADD (IP) [PMID 15778222]; PA2G4 (Y2H) [PMID 17145710, 17353931]; P4HB (Y2H) [PMID 17145710]; PAK1 (Y2H) [PMID 17145710]; PCMT1 (Y2H) [PMID 17145710]; FABP5 (Y2H) [PMID 17145710]; RHPN2 (Y2H) [PMID 17145710]; RAB7B (IP) [PMID 17353931]; ACO2 (IP) [PMID 16713569]; NAP1L1 (Y2H) [PMID 17145710]; NEDD8 (Y2H) [PMID 17145710]
- Interacts with: OTUB1 (IP) [PMID 17353931]; KCTD12 (Y2H) [PMID 17145710, 17353931]; GDI2 (Y2H) [PMID 17145710, 17353931]; SFN (IP) [PMID 17353931]; TSN (Y2H) [PMID 17145710]; GSTM3 (Y2H) [PMID 17145710, 17353931]; ATG12 (Y2H) [PMID 11825910, 17145710, 17353931]